Prolactin signaling pathway (SMP0728226)

Organism: Homo sapiens
Category: Signaling

Summary
The prolactin signaling pathway in Homo sapiens begins when prolactin, secreted by the pituitary gland, binds to and activates prolactin receptor (PRLR) dimers on mammary epithelial cells. This triggers recruitment and phosphorylation of the tyrosine kinase JAK2, which in turn phosphorylates both the receptor and STAT5A. Activated STAT5A forms dimers that translocate to the nucleus, where they regulate transcription of key genes involved in lactation (such as β-casein), cell survival (BCL2), cell cycle progression (Cyclin D1), and negative feedback regulators (SOCS2, SOCS3, CISH, IRF1). In parallel, PRLR signaling activates the MAPK/ERK cascade through GRB2–SOS–RAS–RAF–MEK–ERK, promoting cell proliferation and differentiation. The receptor also engages the PI3K–AKT–mTOR pathway via IRS1, enhancing cell survival, metabolism, and protein synthesis. Together, these interconnected sub-pathways coordinate mammary gland development, lactation, and cellular homeostasis, while negative regulators such as SOCS proteins, PIAS, and phosphatases prevent overactivation of the pathway.

Proteins
Prolactin (PRL, P01236); Prolactin receptor (PRLR, P16471); Tyrosine-protein kinase JAK2 (JAK2, O60674); Arf-GAP with GTPase, ANK repeat and PH domain-containing protein 2 (AGAP2, Q99490); Signal transducer and activator of transcription 5A (STAT5A, P42229); Suppressor of cytokine signaling 2 (SOCS2, O14508); Insulin receptor substrate 1 (IRS1, P35568); SHC-transforming protein 1 (SHC1, P29353); Growth factor receptor-bound protein 2 (GRB2, P62993); Son of sevenless homolog 1 (SOS1, Q07889); Phosphatidylinositol-4,5-bisphosphate 3-kinase catalytic subunit alpha isoform (PIK3CA, P42336); Phosphatidylinositol-4,5-bisphosphate 3-kinase catalytic subunit beta isoform (PIK3CB, P42338); Phosphatidylinositol-4,5-bisphosphate 3-kinase catalytic subunit delta isoform (PIK3CD, O00329); Phosphatidylinositol 3-kinase regulatory subunit alpha (PIK3R1, P27986); Phosphatidylinositol 3-kinase regulatory subunit beta (PIK3R2, O00459); Phosphatidylinositol 3-kinase regulatory subunit gamma (PIK3R3, Q92569); Suppressor of cytokine signaling 3 (SOCS3, O14543); Cytokine-inducible SH2-containing protein (CISH, Q9NSE2); Interferon regulatory factor 1

Genes in the diagram
IRF1

Compounds and other labels in the diagram
Dopamine; Phosphate; Proliferation; Protein; Transcription factor

References
PMID 22684822, PMID 17307904, PMID 21664429, PMID 925136, PMID 17785459, PMID 6260780, PMID 2558309, PMID 10585417, PMID 10084611, PMID 9326218, PMID 15805263, PMID 16424865, PMID 9192850, PMID 12640130, PMID 14528310, PMID 15534001, PMID 7719937